Organism: Homo sapiens

Regulation collected from pathway and interaction resources:
- IL22 (Interleukin-22) inhibits (majority of sources) or activates [this gene product] [CellCall, CellTalkDB, Fantom5, HINT, HPMR, HPRD, ICELLNET, InnateDB, Lit-BM-17, Ramilowski2015, SIGNOR, SPIKE, STRING, UniProt, Wang, connectomeDB2020, iTALK; PMID 1139045311390450, 11390453, 19193995, 19285080, 15032600, 15120653, 18599299]
- Signalling regulators without a cited paper, each inhibits [this gene product]: CBL, CBLB, CBLC, PTPN6, SOCS1, SOCS2, SOCS3, SOCS4, SOCS5, SOCS7 [Wang]
- AR (Androgen receptor) regulates transcription of [this gene product] [HTRIdb; PMID 20610535]

Intercellular roles and location: cell surface, ecm, extracellular, intracellular, plasma membrane, plasma membrane transmembrane, receptor, secreted, transmembrane
SignaLink pathways: JAK/STAT

Target: IL22RA2
Identifier: Q969J5
Protein name: Interleukin-22 receptor subunit alpha-2